Target: ZNF721
Organism: Homo sapiens
Identifier: Q8TF20
Protein name: Zinc finger protein 721

Regulation collected from pathway and interaction resources:
Transcription factors without a cited paper, each regulates transcription of ZNF721: STAT1 [KEGG, PAZAR, DoRothEA confidence A]

Intercellular roles and location: intracellular